Compound: Myricitrin
KEGG compound C10108
Also called: Myricetin 3-O-rhamnoside

## Properties
- Formula: C21H20O12
- Exact mass: 464.0955
- Mol weight: 464.37

## Classification
- Lipids > PK  Polyketides > PK12 Flavonoids > PK1211 Flavones and Flavonols
- Phytochemical compounds > Flavonoids > Flavonoids > Flavonols
- Glycosides > O-glycosides > Flavonoid glycosides > Flavones and flavonols
- Dietary phytochemicals [br08012.html] > Flavonoids

## Cross-references
- CAS: 17912-87-7
- PubChem: 12294
- LIPIDMAPS: LMPK12112436
- KNApSAcK: C00005730
- NIKKAJI: J986E
